Ortholog: farnesoid X receptor beta
KEGG ortholog K08538
Symbol: NR1H5, FXRB

[Functional classification]
KEGG Orthology (KO) > Brite Hierarchies > Protein families: genetic information processing > Transcription factors
KEGG Orthology (KO) > Brite Hierarchies > Protein families: signaling and cellular processes > Nuclear receptors
Transcription factors > Eukaryotic type > Zinc finger > Cys4 thyroid hormone receptor-like
Nuclear receptors > 1. Thyroid hormone like > 1H. Liver X receptor like receptor

[Genes in model organisms]
Mus musculus (house mouse): Nr1h5
Rattus norvegicus (rat): Nr1h5
Danio rerio (zebrafish): nr1h5

[References]
Otte K et al. Identification of farnesoid X receptor beta as a novel mammalian nuclear receptor sensing lanosterol. Mol Cell Biol 23:864-72 (2003) doi:10.1128/MCB.23.3.864-872.2003
